Regulon: PhnF regulon
Organism: Roseobacter sp. MED193
Source: RegPrecise 3
Regulator type: Transcription factor
Regulation mode: repressor
Size: 4 genes in 2 operons
Method: comparative genomics reconstruction; positions are relative to the first gene's start codon
Biological process: Phosphonate utilization
Regulator family: GntR/Others
Regulator locus tag: MED193_17599
Regulog: PhnF - Rhodobacterales

Regulated operons:
- phnF. Site: TGTTCTATACAACTAGACAA at -76 (score 4.8). Genes: phnF (MED193_17599): Transcriptional regulator for phosphonate utilization, GntR family.
- phnG-phnH-phnI. Site: TTGTCTAGTTGTATAGAACA at -52 (score 5.1). Genes: phnG (MED193_17604): Methylphosphonate degradation complex, carbon-phosphorus lyase subunit PhnG; phnH (MED193_17609): Methylphosphonate degradation complex, carbon-phosphorus lyase subunit PhnH; phnI (MED193_17614): Methylphosphonate degradation complex, carbon-phosphorus lyase subunit PhnI.
